# C1b-C1c:*-O1a:C1b+C1c-C1b+C1c; O1a-O1a:O2a+*-*+C1c:*-*; O2a-O1a:O1a-*:C1c-C1c
KEGG reaction class RC01737 (atom-type changes at the reaction centre, the different atoms and the matched atoms)

## Substrate-product pairs
* (7S,8S)-DiHODE / 8(R)-HPODE

## Reactions
* 8(R)-HPODE <=> (7S,8S)-DiHODE (R07062)

## Pathways
* Linoleic acid metabolism (rn00591)

## Orthologs
* linoleate 8R-lipoxygenase / 9,12-octadecadienoate 8-hydroperoxide 8S-isomerase [EC:1.13.11.60 5.4.4.6] (K17864)
